Transport systems of one family in the Transporter Classification Database (Putative transport proteins).

Uncharacterized TMEM50A protein of 157 aas and 4 TM
Example: TMEM50A of Homo sapiens
Protein: TMEM50A (O95807) - Transmembrane protein 50A - Homo sapiens (Human) - 4 TMS - Membrane / Multi-pass membrane protein

The TMEM50B or TM255B protein of 158 aas and 4 TMSs.
Example: TMEM50B of Homo sapiens
Protein: TMEM50B (P56557) - Transmembrane protein 50B - Homo sapiens (Human) - 4 TMS - Membrane / Multi-pass membrane protein

Transmembrane protein 50A, TMEM50A of 135 aas and 4 TMSs
Example: TMEM50A of Medicago truncatula (Barrel medic) (Medicago tribuloides)
Protein: B7FGM3 - Transmembrane protein 50A, putative - Medicago truncatula (Barrel medic) - 4 TMS

Transmembrane protein with UPF0220 domain of 173 aas and 4 TMSs.
Example: UPF0220 domain-containing protein of Aspergillus clavatus
Protein: ACLA_095780 (A1CM58) - UPF0220 domain protein - Aspergillus clavatus (strain ATCC 1007 / CBS 513.65 / DSM 816 / NCTC 3887 / NRRL 1) - 4 TMS

Vacuolar sorting protein, Vps68 of 170 aas and 4 TMSs (Künzl et al. 2016).
Example: Vps68 of Schizosaccharomyces pombe (Fission yeast)
Protein: pi063 (O43073) - UPF0220 protein C8D2.02c - Schizosaccharomyces pombe (strain 972 / ATCC 24843) (Fission yeast) - 4 TMS - Membrane / Multi-pass membrane protein

Uncharacterized protein of 141 aas and 4 TMSs
Example: UP of Leishmania braziliensis
Protein: A4HHU9 - Uncharacterized protein - Leishmania braziliensis - 4 TMS

Vacuolar protein sorting-associated protein 68, Vps68, of 184 aas and 4 TMSs. Vps55p and Vps68p form a complex that acts with or downstream of ESCRT function to regulate endosomal trafficking. Loss of Vps68p disrupts recycling to the trans-Golgi network (TGN) as well as onward trafficking to the vacuole without preventing the formation of lumenal vesicles (Schluter et al. 2008).
Example: Vps68 of Saccharomyces cerevisiae (Baker's yeast)
Substrates: protein polypeptide chain
Protein: VPS68 (Q12016) - Vacuolar protein sorting-associated protein 68 - Saccharomyces cerevisiae (strain ATCC 204508 / S288c) (Baker's yeast) - 4 TMS - Vacuole membrane / Multi-pass membrane protein

Uncharacterized protein of 218 aas and 4 TMSs.
Example: UP of Guillardia theta
Protein: GUITHDRAFT_162568 (L1JGY1) - Uncharacterized protein - Guillardia theta CCMP2712 - 4 TMS

This is The 4 TMS PF05225 (PF0225) Family (TC 9.B.199).